Propanoate metabolism in an organism that the file does not name
Subsystem of Published model mus_musculus, a genome-scale metabolic model of an organism that the file does not name. It holds 10 reactions.
The model file names no subsystems; reactions are grouped by the subsystem or pathway that their identifiers have in BiGG, VMH, KEGG or MetaCyc, so a group may be only a fragment of its pathway.

- NADH + H+ + 2-Oxobutanoate → 2-Hydroxybutanoic acid in the cytosol. 2-Hydroxybutyrate:NAD+ oxidoreductase, no gene assigned.
- CoA_mt [mitochondria] + 2-Oxobutanoate_mt [cytosol] + Oxidized ferredoxin_mt [mitochondria] → CO2_mt [cytosol] + Propanoyl-CoA_mt [mitochondria] + Reduced ferredoxin_mt [mitochondria]. 2-oxobutanoate:ferredoxin 2-oxidoreductase (CoA-propionylating), no gene assigned.
- FAD_mt + Propanoyl-CoA_mt ⇌ Propenoyl-CoA_mt + FADH2_mt in the mitochondria. Propanoyl-CoA:(acceptor) 2,3-oxidoreductase, no gene assigned.
- ATP + Propanoate → Pyrophosphate + Propinol adenylate in the cytosol. Propanoate:CoA ligase (AMP-forming), no gene assigned.
- Propinol adenylate → AMP + Propanoyl-CoA in the cytosol. Propinol adenylate:CoA ligase (AMP-forming), no gene assigned.
- ATP_mt + Propanoate_mt → Pyrophosphate_mt + Propinol adenylate_mt in the mitochondria. Propanoate:CoA ligase (AMP-forming), no gene assigned.
- CoA_mt + Propinol adenylate_mt → AMP_mt + Propanoyl-CoA_mt in the mitochondria. Propinol adenylate:CoA ligase (AMP-forming), no gene assigned.
- NADPH + H+ + Methylglyoxal → Hydroxyacetone in the cytosol. aldose reductase (methylglyoxal), no gene assigned.
- NADH + H+ + Methylglyoxal → Lactaldehyde in the cytosol. Lactaldehyde:NAD+ 1-oxidoreductase, no gene assigned.
- CoA_mt [mitochondria] + Methylmalonate_mt [mitochondria] → H2O_mt [cytosol] + (S)-2-Methyl-3-oxopropanoyl-CoA_mt [mitochondria]. (S)-Methylmalonyl-CoA hydrolase, no gene assigned.